L-leucine biosynthesis in Diutina rugosa (Yeast) (Candida rugosa)

Class: Amino-acid biosynthesis

Sub-pathway: L-leucine from 3-methyl-2-oxobutanoate
Step 3 of 4: 3-isopropylmalate dehydrogenase, gene LEU2, UniProt Q9HDQ5, EC 1.1.1.85
  (2R,3S)-3-isopropylmalate + NAD(+) = 4-methyl-2-oxopentanoate + CO2 + NADH [RHEA:32271]
  Cofactors: Mg(2+), Mn(2+)
  Location: Cytoplasm
  Function: Catalyzes the oxidation of 3-carboxy-2-hydroxy-4-methylpentanoate (3-isopropylmalate) to 3-carboxy-4-methyl-2-oxopentanoate. The product decarboxylates to 4-methyl-2 oxopentanoate.
